# uroporphyrin-III C-methyltransferase S-adenosyl-L-methionine:uroporphyrinogen III (cobA, PA1778)

Organism: Pseudomonas aeruginosa PAO1
Location: Cytoplasmic
General function: chlorophyll metabolic process, cofactor biosynthetic process, oxidation-reduction process, porphyrin-containing compound biosynthetic process, metabolic process
Specific function: precorrin-2 dehydrogenase activity, methyltransferase activity

## Gene Ontology
Function: precorrin-2 dehydrogenase activity; methyltransferase activity
Process: chlorophyll metabolic process; cofactor biosynthetic process; oxidation-reduction process; porphyrin-containing compound biosynthetic process; metabolic process